MNXR167170: reaction in the MetaNetX namespace

Reaction: 2-[(3S)-3-carboxy-3-(methylamino)propyl]-L-histidyl-[translation elongation factor 2] (MNXM1089947) + S-adenosyl-L-methionine (MNXM1363767) = 2-[(3S)-3-carboxy-3-(dimethylamino)propyl]-L-histidyl-[translation elongation factor 2] (MNXM1089948) + S-adenosyl-L-homocysteine (MNXM1102167)
Not balanced or not checked.
Compounds:
- 2-[(3S)-3-carboxy-3-(methylamino)propyl]-L-histidyl-[translation elongation factor 2] (MNXM1089947; rheaG:10170)
- S-adenosyl-L-methionine (MNXM1363767; chebi:59789), C15H23N6O5S, charge 1, SMILES C[S+](CC[C@H]([NH3+])C(=O)[O-])C[C@H]1O[C@@H](N2C=NC3=C2N=CN=C3N)[C@H](O)[C@@H]1O
- 2-[(3S)-3-carboxy-3-(dimethylamino)propyl]-L-histidyl-[translation elongation factor 2] (MNXM1089948; rheaG:10171)
- S-adenosyl-L-homocysteine (MNXM1102167; chebi:57856), C14H20N6O5S, charge 0, SMILES NC1=NC=NC2=C1N=CN2[C@@H]1O[C@H](CSCC[C@H]([NH3+])C(=O)[O-])[C@@H](O)[C@H]1O

The same reaction in each source database:
- Rhea 36423: 2-[(3S)-3-carboxy-3-(methylamino)propyl]-L-histidyl-[translation elongation factor 2] + S-adenosyl-L-methionine = 2-[(3S)-3-carboxy-3-(dimethylamino)propyl]-L-histidyl-[translation elongation factor 2] + S-adenosyl-L-homocysteine + H(+)
